# hsa-miR-30a-3p

Organism: Homo sapiens
Source: miRTarBase
Content: experimentally tested microRNA to target interactions; genes are those of the organism named

Repressed targets with strong evidence (25):
- NOTCH1 (notch receptor 1): Luciferase reporter assay; PMID 25311243
- WNT2 (Wnt family member 2): Immunofluorescence, Luciferase reporter assay, RNA-seq, Western blotting (site CAUGGAAUCUCAUAACUGAAAG); PMID 33397440
- CEMIP2 (cell migration inducing hyaluronidase 2): Luciferase reporter assay, qRT-PCR, Western blot; PMID 16239240
- BECN1 (beclin 1): Western blot; PMID 25712526
- GOLM1 (golgi membrane protein 1): Luciferase reporter assay, Western blotting, Microarray, qRT-PCR, in vitro cullelar assays (site CAUGAGGGACUGAAUACUGAAAA); PMID 35438415
- ATG12 (autophagy related 12): Luciferase reporter assay, Western blotting, Immunohistochemistry (IHC); PMID 32420171
- HNRNPL (heterogeneous nuclear ribonucleoprotein L): Immunofluorescence, Luciferase reporter assay, RNA-seq, Western blotting; PMID 33397440
- MYD88 (MYD88 innate immune signal transduction adaptor): Luciferase reporter assay, Western blotting, Immunofluorescence; PMID 31958204
- RUNX2 (RUNX family transcription factor 2): Luciferase reporter assay, Western blot; Luciferase reporter assay, Western blotting, Microarray, qRT-PCR, Immunoprecipitaion (IP), In situ hybridization (site UGCCUUCUCCUUUUAUGCAAAACUGAAAAUGGCA); PMID 26596830, 35093061
- VEZT (vezatin, adherens junctions transmembrane protein): Luciferase reporter assay, qRT-PCR, Western blot (site CUUGCAGCUCCAUCUGAAAG); PMID 16239240
- SLC7A6 (solute carrier family 7 member 6): Luciferase reporter assay, qRT-PCR, Western blot (site ACUGCAGAUAGUUCUACUGGACA); PMID 16239240
- LMO7 (LIM domain 7): Immunofluorescence, Luciferase reporter assay, RNA-seq, Western blotting (site AAUAUAAACGUUUUCUUGAAAG, UGUGAACAGAUUGGAUUGAAAG); PMID 33397440
- SOX9 (SRY-box transcription factor 9): Luciferase reporter assay, Western blotting, Immunofluorescence, qRT-PCR, Flow cytometry; PMID 31807153
- CCN1 (cellular communication network factor 1): Luciferase reporter assay, qRT-PCR, Western blot, Western blot;qRT-PCR; PMID 16239240
- TUT7 (terminal uridylyl transferase 7): Luciferase reporter assay, Western blotting, RNA-seq, qRT-PCR; PMID 31803743
- DNMT3A (DNA methyltransferase 3 alpha): Luciferase reporter assay, Western blotting, qRT-PCR, Flow cytometry; Luciferase reporter assay, Western blotting, qRT-PCR, Flow cytometry (site UUG); PMID 31695416, 31897176
- APBB2 (amyloid beta precursor protein binding family B member 2): Luciferase reporter assay, qRT-PCR (site CCAUCCAGUUGCUGAUGCUUUGU); PMID 34182542
- IL17A (interleukin 17A): ELISA, Luciferase reporter assay (site GUUAUAACAUGG); PMID 33230454
- MECP2 (methyl-CpG binding protein 2): Luciferase reporter assay, qRT-PCR, Western blot; PMID 23960241
- DONSON (DNA replication fork stabilization factor DONSON): Luciferase reporter assay, Western blotting, qRT-PCR (site AAGUUGAAGGAAUAUACUGAAAU); PMID 36345848
- CDK6 (cyclin dependent kinase 6): Luciferase reporter assay, qRT-PCR, Western blot, Western blot;qRT-PCR (site UUUUCGAGCAUCUGCUGAAAU); PMID 16239240
- NFATC3 (nuclear factor of activated T cells 3): Luciferase reporter assay; PMID 26473838
- ROCK2 (Rho associated coiled-coil containing protein kinase 2): Luciferase reporter assay, Western blotting, qRT-PCR, In situ hybridization; PMID 37899171
- THBS1 (thrombospondin 1): Luciferase reporter assay, qRT-PCR, Western blot (site UCUGGAAGAUCUGGCUGAAGG); PMID 16239240
- XBP1 (X-box binding protein 1): Luciferase reporter assay, qRT-PCR (site GUCCAAGGUAUUGAGACAUAUUACUGGAAGUAA, GUCCAAGGUAUUGAGACAUAUUAAAGUAA); PMID 26572862

Weak evidence from CLASH, PMID 23622248 (20):
AGGF1 C1QBP CLSTN1 EP300 EXOSC2 FBLN1 KIAA1671 LRRC42 MEF2A NAP1L1 NUP98 PAIP2 RPL27A RSRC1 SF3B3 SGSH THOC5 TNFRSF10D YWHAE ZNF418

Weak evidence from HITS-CLIP, PMID 19536157 (17):
PYROXD1, CDK13, GABRA2, MAML1, KCTD6, YWHAH, ZFP36L1, LY6K, EPGN, TFAP2B, HNRNPU, YTHDC1, ENPP5, STARD8, FXN, COPS8, TMEM184C

Weak evidence from HITS-CLIP, PMID 23313552 (7):
ITGA5, PNPLA3, FZD6, KMT2A, ARL2BP, ARL6IP1, PPP1R2

Weak evidence from HITS-CLIP, PMID 23824327 (55):
ATP8B3, BAMBI, BTD, C6, CACNA1E, CAMK4, CFAP91, COLEC12, COX17, DGKH, DNAJC30, DSTYK, DYRK1A, ELAPOR2, EMC3, ENTPD5, ETV6, FMC1-LUC7L2, FOXP1, GALNT10, GATAD2B, GPRC5A, HBEGF, HS3ST1, HSPA6,
HYCC2, HYPK, KCNN3, KRTAP5-9, LSM14A, LUC7L2, MMAB, NR2F6, NUCB1, OLFML2A, PCSK2, PDE11A, RAB3IP, RASGRP3, RBMS2, RNF217, RPH3AL, RSL1D1, SH3PXD2A, SH3TC2, SLC1A2, SOS2, SULT1C4, SYT2, TIAL1,
TMEM242, VWC2L, WNT4, ZNF134, ZNF587B

Weak evidence from HITS-CLIP, PMID 27418678 (5):
- PLAAT3 (phospholipase A and acyltransferase 3)
- SLC25A37 (solute carrier family 25 member 37)
- SLITRK4 (SLIT and NTRK like family member 4)
- TNFSF13B (TNF superfamily member 13b)
- ZNF268 (zinc finger protein 268)

Weak evidence from Immunoblot, qRT-PCR, PMID 19378336 (1):
- KRT7 (keratin 7)

Weak evidence from Immunohistochemistry, Microarray, qRT-PCR, PMID 23787480 (1):
- ATF3 (activating transcription factor 3)

Weak evidence from PAR-CLIP, PMID 20371350 (20):
ENTPD4, GLO1, KRAS, LMNB1, NBPF1, NBPF10, NBPF11, NBPF12, NBPF14, NBPF15, NBPF3, NCMAP, NUFIP2, SCP2, SMCR8, TUBB2A, UQCC6, VAV3, VCF1, ZFHX3

Weak evidence from PAR-CLIP, PMID 21572407 (9):
- ADORA2B (adenosine A2b receptor)
- CAMSAP1 (calmodulin regulated spectrin associated protein 1)
- CRK (CRK proto-oncogene, adaptor protein)
- FAM107B (family with sequence similarity 107 member B)
- IER3IP1 (immediate early response 3 interacting protein 1)
- JCAD (junctional cadherin 5 associated)
- MORC3 (MORC family CW-type zinc finger 3)
- NPTN (neuroplastin)
- VPS37A (VPS37A subunit of ESCRT-I)

Weak evidence from PAR-CLIP, PMID 22012620 (6):
- AKAP17A (A-kinase anchoring protein 17A)
- ATP6V0E2 (ATPase H+ transporting V0 subunit e2)
- CCDC25 (coiled-coil domain containing 25)
- GOLIM4 (golgi integral membrane protein 4)
- HSD17B12 (hydroxysteroid 17-beta dehydrogenase 12)
- TPR (translocated promoter region, nuclear basket protein)

Weak evidence from PAR-CLIP, PMID 22100165 (1):
- FBXO40 (F-box protein 40)

Weak evidence from PAR-CLIP, PMID 23446348 (5):
- NUP42 (nucleoporin 42)
- SRSF2 (serine and arginine rich splicing factor 2)
- MTHFD2 (methylenetetrahydrofolate dehydrogenase (NADP+ dependent) 2, methenyltetrahydrofolate cyclohydrolase)
- STMN1 (stathmin 1)
- RTP4 (receptor transporter protein 4)

Weak evidence from PAR-CLIP, PMID 23592263 (23):
- SUMO1 (small ubiquitin like modifier 1)
- UBXN2B (UBX domain protein 2B)
- HLA-B (major histocompatibility complex, class I, B)
- YWHAG (tyrosine 3-monooxygenase/tryptophan 5-monooxygenase activation protein gamma)
- TACR3 (tachykinin receptor 3)
- AGTRAP (angiotensin II receptor associated protein)
- CDKN1B (cyclin dependent kinase inhibitor 1B)
- MDM4 (MDM4 regulator of p53)
- NIN (ninein)
- EOGT (EGF domain specific O-linked N-acetylglucosamine transferase)
- EPB41L4B (erythrocyte membrane protein band 4.1 like 4B)
- EIF1 (eukaryotic translation initiation factor 1)
- SLC16A1 (solute carrier family 16 member 1)
- STAU1 (staufen double-stranded RNA binding protein 1)
- RIMOC1 (RAB7A interacting MON1-CCZ1 complex subunit 1)
- CCDC86 (coiled-coil domain containing 86)
- SELENOT (selenoprotein T)
- ALDH9A1 (aldehyde dehydrogenase 9 family member A1)
- RAB31 (RAB31, member RAS oncogene family)
- GNAL (G protein subunit alpha L)
- ARPP19 (cAMP regulated phosphoprotein 19)
- KPNA2 (karyopherin subunit alpha 2)
- SUPT16H (SPT16 homolog, facilitates chromatin remodeling subunit)

Weak evidence from PAR-CLIP, PMID 24398324 (1):
- MYC (MYC proto-oncogene, bHLH transcription factor)

Weak evidence from PAR-CLIP, PMID 26701625 (7):
NIBAN2, HMGA2, YWHAZ, ESYT1, PPARD, NEMP2, GLG1

Weak evidence from PAR-CLIP, PMID 27292025 (2):
BCL2L11, GSTO1

Weak evidence from qRT-PCR, PMID 16239240 (2):
TUBA1A, WDR82
